CRK: innate immunity interactions
Curated in InnateDB. Organism: Homo sapiens.

CRK interacts with PTPN4 (physical association). coimmunoprecipitation, epithelial cell, embryonic kidney cell line, PMID 21988832; affinity chromatography technology, PMID 21988832
CRK interacts with Stat3 (physical association). pull down, epithelial cell, embryonic kidney cell line, PMID 24013128
CRK physically interacts with Kit (physical interaction). gst pull down, PMID 12878163
Complex of 3 interactors (physical association). coimmunoprecipitation, kidney cell line, PMID 15673687
KIT physically interacts with CRK (physical interaction). affinity chromatography technology, PMID 12878163; two hybrid, PMID 9233773; fluorescence polarization spectroscopy, PMID 24728074